MNXR177665: RXN0-4961.c

Reaction: a deoxyribonucleic acid = nucleoside 5'-phosphate
Not balanced or not checked.
Compounds:
- a deoxyribonucleic acid (MNXM162317; metacycM:DNA-N), C10H14O14P3*4, charge -3, SMILES [*]OP(=O)([O-])OC[C@H]1O[C@@H]([*])C[C@@H]1OP(=O)([O-])OC[C@H]1O[C@@H]([*])C[C@@H]1OP(=O)([O-])O[*]
- nucleoside 5'-phosphate (MNXM737906; chebi:16701), C5H9O6P*2, charge 0, SMILES [*][C@@H]1[C@H](O)[C@@H](COP(=O)(O)O)O[C@H]1[*]
EC numbers: 3.1.11.-

The same reaction in each source database:
- ModelSEED rxn26086 (RXN0-4961.c): DNA-N = Nucleoside-Monophosphates
